# alpha-N-acetyl-neuraminate alpha-2,8-sialyltransferase (sialyltransferase 8E)
KEGG ortholog K03369
Symbol: ST8SIA5
EC: 2.4.3.-

Reactions catalysed:
CMP-N-acetylneuraminate + GD1a <=> CMP + GT1a (R05943)
CMP-N-acetylneuraminate + GD3 <=> CMP + GT3 (R05947)
CMP-N-acetylneuraminate + GT1b <=> CMP + GQ1b (R05950)
CMP-N-acetylneuraminate + GM1b <=> CMP + GD1c (R05958)

Pathways:
Glycosphingolipid biosynthesis - ganglio series (map00604)
Metabolic pathways (map01100)

Modules:
Glycosphingolipid biosynthesis, ganglio series, LacCer => GT3 (M00069)

Functional classification:
KEGG Orthology (KO) > Brite Hierarchies > Protein families: metabolism > Glycosyltransferases
Glycosyltransferases > Terminal extension > Sialyltransferase
Glycosyltransferase reactions [br08203.html] > Sialyltransferase reactions

Genes in model organisms:
Homo sapiens (human): ST8SIA5
Mus musculus (house mouse): St8sia5
Rattus norvegicus (rat): St8sia5
Danio rerio (zebrafish): st8sia5

Cross-references:
GO: 0003828
CAZy: GT29

References:
Kim YJ et al. Molecular cloning and expression of human alpha2,8-sialyltransferase (hST8Sia V). Biochem Biophys Res Commun 235:327-30 (1997) PMID:9199191
